(E)-non-3-en-2-one (cpd31608) in ModelSEED biochemistry

formula C9H16O, charge 0, mass 140.225; SMILES CCCCC/C=C/C(C)=O; InChIKey HDKLIZDXVUCLHQ-BQYQJAHWSA-N

Synonyms: (3E)-non-3-en-2-one; (3E)-nonen-2-one; (E)-3-nonen-2-one; 3-Nonen-2-one; trans-3-Nonen-2-one

MetaCyc CPD-16995; ChEBI 133457

Consumed in:
- Pyruvate + H+ + (E)-non-3-en-2-one => CO2 + (S)-3-pentanylhexane-2,5-dione (rxn47470)
- NADPH + H+ + (E)-non-3-en-2-one => NADP + 2-nonanone (rxn52996)